A compound

Properties:
  Formula: C11H12O3
  Exact mass: 192.0786
  Mol weight: 192.21

Name of this compound: Carpacin
KEGG compound C10435

Cross-references:
  CAS: 23953-63-1
  PubChem: 12620
  ChEBI: 3432
  KNApSAcK: C00002721
  J-GLOBAL: J16.600F
